N
SARSCoV2, PhosphoSitePlus regulatory sites

UniProt: P0DTC9

Modified sites with a known effect (1):
- K65 sumoylation: QHGKEDLkFPRGQGV | function: molecular association, regulation; intracellular localization | protein binding: Nucleocapsid Protein (induced) | other binding: RNA (induced) | note: K65R mutant was only in cytosol and not in the nucleus,nuclear translocation, while K61R and K347R were found in both cytosol and nucleus as granules, SUMOylated N protein had more aggregates than un-SUMOylated protein, increases its affinity for oligomerization and KD was statistically significant; LLPS | PMID 37515286; 38172120
